NME4 (Homo sapiens): relations recorded in KEGG
The pairs below are inferred automatically from reactions and complexes. Any citations are for those, not for the pair itself.

NME4 catalyses a step that follows the step catalysed by AACS; AARS2; AK3 [PMID 9099850, 11485571]; CARNS1; CARS2; DARS1; FARSA; GARS1; HARS2; IARS1; IARS2; KARS1; KYAT3; LARS2; MARS1; NARS1; NPL; NUDT12; PARS2; RARS1; RARS2; SARS1; SARS2; TARS2; VARS1.
NME4 catalyses a step that follows the step catalysed by WARS2; YARS2.
NME4 catalyses a step that precedes the step catalysed by CARNS1; NANS [PMID 8967971, 10585400, 10749855].